L20_leader regulon
Clostridium novyi NT, RegPrecise 3

Biological process: Ribosome biogenesis
Regulator family: RF00558
Regulog: L20_leader - Clostridiaceae
Regulator type: RNA regulatory element
Size: 3 genes in 1 operons
Method: comparative genomics reconstruction; positions are relative to the first gene's start codon

Regulated operons:
Operon infC-rpmI-rplT
  Element: TCGTTAAGAAGAAAC... at -316 (score 61.8)
  infC (NT01CX_1761): Translation initiation factor 3
  rpmI (NT01CX_1762): LSU ribosomal protein L35p
  rplT (NT01CX_1763): LSU ribosomal protein L20p
